Organism: Saccharomyces cerevisiae S288C
Location: Mitochondrion inner membrane; Multi-pass membrane protein
General function: Involved in binding
Specific function: Required for arginine biosynthesis. May participate in the export of matrix-made ornithine into the cytosol

## Metabolites
hydron

## Gene Ontology
Component: cell part; membrane
Function: binding
Process: transmembrane transport; establishment of localization; transport

## References
PMID 8798783, PMID 8904341, PMID 9200815, PMID 9169874, PMID 14562106

Protein: Mitochondrial ornithine carrier protein (ORT1, YOR130C, UniProt Q12375)